DAB2 (Homo sapiens): relations recorded in PhosphoSitePlus

DAB2 has its phosphorylation controlled by CAMK2G [PMID 18212344, 20068231, 21712546, 21983960, 23186163, 23312004 and 6 more]; PRKCB [PMID 10542228, 11812785, 15280374, 23186163, 24719451]; PRKCD [PMID 10542228, 11812785, 15280374, 23186163, 24719451]; PRKCG [PMID 10542228, 11812785, 15280374, 23186163, 24719451]; ROCK2 [PMID 18212344, 20068231, 21712546, 21983960, 23186163, 23312004 and 6 more].